# Aoc3, amine oxidase, copper containing 3 (Rattus norvegicus)

Lipid-related gene in the LIPID MAPS Proteome Database (LMP012596). Gene ID 29473. UniProt O08590.

Synonyms: SSAO;
Alternate names: membrane primary amine oxidase; VP97; VAP-1; copper amine oxidase; vascular adhesion protein 1; semicarbazide-sensitive amine oxidase;
Map Location: 10q32.1
EC Number: 1.4.3.21
Summary: localized to the adipocyte plasma membrane and to glucose transporter Glut4 containing vesicles [RGD, Feb 2006]
Catalytic Activity: RCH(2)NH(2) + H(2)O + O(2) = RCHO + NH(3) + H(2)O(2).
Cofactor: Name=Ca(2+); Xref=ChEBI:CHEBI:29108; Evidence= ; Note=Binds 2 calcium ions per subunit. ;
Cofactor: Name=Cu cation; Xref=ChEBI:CHEBI:23378; Evidence= ; Note=Binds 1 copper ion per subunit. ;
Cofactor: Name=L-topaquinone; Xref=ChEBI:CHEBI:79027; Evidence= ; Note=Contains 1 topaquinone per subunit. ;
Function: Cell adhesion protein that participates in lymphocyte recirculation by mediating the binding of lymphocytes to peripheral lymph node vascular endothelial cells in an L-selectin- independent fashion. Has a monoamine oxidase activity. May play a role in adipogenesis (By similarity)
Ptm: N- and O-glycosylated
Ptm: Topaquinone (TPQ) is generated by copper-dependent autoxidation of a specific tyrosyl residue.
Similarity: Belongs to the copper/topaquinone oxidase family
Subcellular Location: Membrane {ECO:0000269 PubMed:8520629, ECO:0000269 PubMed:9083076}; Single-pass type II membrane protein .
Subunit: Homodimer; disulfide-linked. Forms a heterodimer with AOC2 (By similarity)
Tissue Specificity: Highly expressed in adipocytes, aorta and lung. Expressed at lower levels in heart, kidney, large intestine, liver, small intestine and stomach
KEGG pathways: Glycine, serine and threonine metabolism; Metabolic pathways; Phenylalanine metabolism; Tyrosine metabolism; beta-Alanine metabolism
GO function: aliphatic-amine oxidase activity (IEA); aminoacetone:oxygen oxidoreductase(deaminating) activity (IEA); copper ion binding (IEA); phenethylamine:oxygen oxidoreductase (deaminating) activity (IEA); primary amine oxidase activity (ISS); protein homodimerization activity (IDA); quinone binding (ISS); tryptamine:oxygen oxidoreductase (deaminating) activity (IEA)
GO process: aging (IEP); amine metabolic process (ISS); cell adhesion (ISS); eating behavior (IMP); leukocyte migration involved in inflammatory response (IMP); positive regulation of acute inflammatory response (IMP); positive regulation of glucose transport (IDA); positive regulation of leukocyte migration (IMP); regulation of blood pressure (IMP); response to immobilization stress (IMP)
GO component: cell surface (ISS); extracellular space (IDA); integral component of membrane (ISS); intracellular membrane-bounded organelle (IDA); plasma membrane (ISS)
Domains: Cu_amine_oxidase; Cu_amine_oxidase_C; Cu_amine_oxidase_N-reg; Cu_amine_oxidase_N2; Cu_amine_oxidase_N2/3; Cu_amine_oxidase_N3